# 5-Hydroxyvalproic acid <=> 2-Propylglutaric acid
KEGG reaction R08334

Equation:
5-Hydroxyvalproic acid <=> 2-Propylglutaric acid

Compounds:
  5-Hydroxyvalproic acid (C16650, C8H16O3)
  2-Propylglutaric acid (C16658, C8H14O4)

Substrate-product pairs:
  5-Hydroxyvalproic acid / 2-Propylglutaric acid (RC00651)

Pathways:
  Drug metabolism - cytochrome P450 (map00982)

Comment:
  unclear reaction
  incomplete reaction
